A biosynthetic gene cluster
Organism: Streptomyces sp. SNM55 (NCBI taxon 1571707)
Biosynthetic class: NRPS, Type I
Locus: MH243323.1, positions 1-58067
Annotation: completeness unknown, quality questionable.

Genes, in cluster order
QBA57759.1 (246 aa, - strand): hypothetical protein
QBA57760.1 (329 aa, - strand): thioesterase family protein
QBA57729.1 (96 aa, + strand): LysR family transcriptional regulator. predicted role: regulatory
QBA57730.1 (72 aa, + strand): MbtH family protein. predicted role: biosynthetic, additional
QBA57731.1 (261 aa, + strand): thioesterase. predicted role: biosynthetic, additional; domain order Thioesterase
QBA57761.1 (308 aa, - strand): hypothetical protein
QBA57762.1 (330 aa, - strand): 3-oxoacyl-ACP synthase II. predicted role: biosynthetic, additional; domains ketoacyl-synt
QBA57763.1 (384 aa, - strand): 3-oxoacyl-ACP synthase II. predicted role: biosynthetic; domain order PKS_KS(Iterative-KS)
QBA57767.1 (91 aa, + strand): acyl carrier protein. predicted role: biosynthetic, additional; domain order PP-binding
QBA57732.1 (123 aa, + strand): hypothetical protein
QBA57768.1 (139 aa, + strand): hypothetical protein
QBA57733.1 (140 aa, + strand): translation initiation factor IF-2
QBA57734.1 (315 aa, + strand): 3-hydroxyacyl-ACP dehydratase. predicted role: biosynthetic, additional
QBA57764.1 (266 aa, - strand): hypothetical protein
QBA57765.1 (65 aa, - strand): ferredoxin. predicted role: other
QBA57766.1 (407 aa, - strand): cytochrome P450. predicted role: biosynthetic, additional; domains p450
QBA57735.1 (2564 aa, + strand): NRPS. predicted role: biosynthetic; domain order Condensation_Starter - AMP-binding - PCP - Condensation_LCL - AMP-binding - nMT - PCP
QBA57736.1 (2584 aa, + strand): NRPS. predicted role: biosynthetic; domain order NRPS-COM_Nterm - Condensation_DCL - AMP-binding - PCP - Condensation_LCL - AMP-binding - PCP - Epimerization - TIGR01720
QBA57737.1 (2957 aa, + strand): NRPS. predicted role: biosynthetic; domain order NRPS-COM_Nterm - Condensation_DCL - PCP - Condensation_LCL - AMP-binding - PCP - Condensation_LCL - AMP-binding - PCP - Thioesterase
QBA57738.1 (235 aa, + strand): thioesterase. predicted role: biosynthetic, additional; domain order Thioesterase
QBA57739.1 (274 aa, + strand): NAD(P)-dependent oxidoreductase. predicted role: biosynthetic, additional; domain order PKS_KR
QBA57740.1 (1084 aa, + strand): NRPS. predicted role: biosynthetic; domain order AMP-binding - PCP
QBA57741.1 (586 aa, + strand): NRPS. predicted role: biosynthetic; domain order AMP-binding - PCP
QBA57742.1 (401 aa, + strand): ferredoxin reductase or FAD-dependent oxidoreductase. predicted role: biosynthetic, additional; domains Pyr_redox_2
QBA57743.1 (274 aa, + strand): alpha/beta hydrolase
QBA57744.1 (333 aa, + strand): acyl-CoA thioesterase
QBA57745.1 (243 aa, + strand): isomerase
QBA57746.1 (570 aa, + strand): NAD(P)/FAD-dependent oxidoreductase. predicted role: biosynthetic, additional
QBA57747.1 (86 aa, + strand): acyl carrier protein. predicted role: biosynthetic, additional; domain order PP-binding
QBA57748.1 (418 aa, + strand): 3-oxoacyl-ACP synthase. predicted role: biosynthetic; domain order PKS_KS(Iterative-KS)
QBA57749.1 (376 aa, + strand): 3-oxoacyl-ACP synthase. predicted role: biosynthetic; domain order PKS_KS(Iterative-KS)
QBA57750.1 (317 aa, + strand): 3-oxoacyl-ACP synthase. predicted role: biosynthetic; domains t2fas
QBA57751.1 (372 aa, + strand): 3-oxoacyl-ACP synthase. predicted role: biosynthetic; domains t2fas
QBA57752.1 (87 aa, + strand): acyl carrier protein. predicted role: biosynthetic, additional; domain order PP-binding
QBA57753.1 (133 aa, + strand): 3-oxoacyl-ACP dehydratase
QBA57754.1 (156 aa, + strand): 3-oxoacyl-ACP dehydratase. predicted role: biosynthetic, additional
QBA57755.1 (248 aa, + strand): 3-oxoacyl-reductase. predicted role: biosynthetic, additional; domain order PKS_KR
QBA57756.1 (179 aa, + strand): tRNA synthetase
QBA57757.1 (318 aa, + strand): ABC transporter. predicted role: transport
QBA57758.1 (280 aa, + strand): multidrug ABC transporter permease. predicted role: transport

Assembly line
Modules named Unk have no recorded position, so they may be out of order or listed twice.
Module Unk01 on QBA57735.1 (NRPS type1): adenylation selecting threonine, serine [Structure-based inference [PMID 33963654]]
Module Unk02 on QBA57735.1 (NRPS type1): adenylation selecting tyrosine [Structure-based inference; Homology]
Module Unk03 on QBA57736.1 (NRPS type1): adenylation selecting leucine [Structure-based inference [PMID 33963654]]
Module Unk04 on QBA57736.1 (NRPS type1): adenylation selecting phenylalanine [Structure-based inference [PMID 33963654]]
Module Unk05 on QBA57737.1 (NRPS type1): adenylation
Module Unk06 on QBA57737.1 (NRPS type1): adenylation selecting serine [Structure-based inference [PMID 33963654]]
Module Unk07 on QBA57740.1 (NRPS type1): adenylation selecting allo-threonine [Structure-based inference; Homology]
Module Unk08 on QBA57741.1 (NRPS type1): adenylation selecting asparagine [Structure-based inference; Homology]

References: PMID 33963654

This cluster makes WS9326B, WS9326A, WS9326G, WS9326F (MIBiG BGC0002377).

Compounds
WS9326B
WS9326A: SMILES CCC/C=C\C1=CC=CC=C1/C=C/C(=O)N[C@H]2[C@H](OC(=O)[C@@H](NC(=O)[C@@H](NC(=O)[C@@H](NC(=O)[C@H](NC(=O)[C@@H](NC(=O)/C(=C\C3=CC=C(C=C3)O)/N(C2=O)C)CC(C)C)CC4=CC=CC=C4)[C@H](C)O)CC(=O)N)CO)C; database ids npatlas:NPA018526, pubchem:6441210
WS9326G: SMILES CCC/C=C\C1=CC=CC=C1/C=C/C(=O)N[C@@H](CO)C(=O)N(C)/C(=C/C2=CC=C(C=C2)O)/C(=O)N[C@@H](CC(C)C)C(=O)N[C@H](CC3=CC=CC=C3)C(=O)N[C@@H](C(C)O)C(=O)N[C@@H](CC(=O)N)C(=O)O; database ids npatlas:NPA024437, pubchem:139591563, chemspider:78439536
WS9326F: SMILES CCC/C=C\C1=CC=CC=C1/C=C/C(=O)N[C@@H]([C@H](C)O)C(=O)N(C)/C(=C/C2=CC=C(C=C2)O)/C(=O)N[C@@H](CC(C)C)C(=O)N[C@H](CC3=CC=CC=C3)C(=O)N[C@@H](C(C)O)C(=O)N[C@@H](CC(=O)N)C(=O)O; database ids npatlas:NPA024436